# 2-dehydro-3-deoxy-phosphogluconate/2-dehydro-3-deoxy-6-phosphogalactonate aldolase
KEGG ortholog K28887
Symbol: kdgA
EC: 4.1.2.55, 4.1.2.14

Reactions catalysed
2-Dehydro-3-deoxy-6-phospho-D-galactonate <=> Pyruvate + D-Glyceraldehyde 3-phosphate (R01064)
2-Dehydro-3-deoxy-6-phospho-D-gluconate <=> D-Glyceraldehyde 3-phosphate + Pyruvate (R05605)

Pathways
Pentose phosphate pathway (map00030)
Galactose metabolism (map00052)
Metabolic pathways (map01100)
Microbial metabolism in diverse environments (map01120)
Carbon metabolism (map01200)

Modules
Semi-phosphorylative Entner-Doudoroff pathway, gluconate => glycerate-3P (M00308)
Galactonate degradation, De Ley-Doudoroff pathway, galactonate => glycerate-3P (M00552)

Functional classification
Enzymes > 4. Lyases > 4.1  Carbon-carbon lyases > 4.1.2  Aldehyde-lyases > 4.1.2.14  2-dehydro-3-deoxy-phosphogluconate aldolase
Enzymes > 4. Lyases > 4.1  Carbon-carbon lyases > 4.1.2  Aldehyde-lyases > 4.1.2.55  2-dehydro-3-deoxy-phosphogluconate/2-dehydro-3-deoxy-6-phosphogalactonate aldolase

Cross-references
COG: COG0800
GO: 0008675

References
Sutter JM et al. Key Enzymes of the Semiphosphorylative Entner-Doudoroff Pathway in the Haloarchaeon Haloferax volcanii: Characterization of Glucose Dehydrogenase,  Gluconate Dehydratase, and 2-Keto-3-Deoxy-6-Phosphogluconate Aldolase. J Bacteriol 198:2251-62 (2016) PMID:27297879 [EC:4.1.2.14]
Tastensen JB et al. D-galactose catabolism in archaea: operation of the DeLey-Doudoroff pathway in Haloferax volcanii. FEMS Microbiol Lett 367:fnaa029 (2020) PMID:32055827 [EC:4.1.2.55]
